# NF1 (neurofibromin 1)

Organism: Homo sapiens
Source: CollecTRI2
Regulator class: other regulator or complex
Content: signed links from curated resources and from text mining of abstracts (ExTRI2); counts in brackets are statements of an increase or a decrease

Activated targets (4):
- FOS (Fos proto-oncogene, AP-1 transcription factor subunit): TRRUST; PMID 9562250
- MYC (MYC proto-oncogene, bHLH transcription factor): TRRUST; PMID 9562250
- SP3 (Sp3 transcription factor): TRRUST, TFactS; PMID 18342022
- TP53 (tumor protein p53): TRRUST; PMID 10634504, 8816507

Repressed targets (2):
- AFP (alpha fetoprotein): TRRUST, SIGNOR (0 up, 4 down); PMID 7549116
- PLAT (plasminogen activator, tissue type): TRRUST; PMID 15044208

Targets with no sign in the literature, given a positive sign by the database's default rules (8):
- HSD11B2 (hydroxysteroid 11-beta dehydrogenase 2): TRRUST; PMID 17551100
- SFTPB (surfactant protein B): TRRUST; PMID 7580940
- MSH2 (mutS homolog 2): TRRUST; PMID 19639020
- DDB1 (damage specific DNA binding protein 1): TRRUST; PMID 12527763
- DDB2 (damage specific DNA binding protein 2): TRRUST; PMID 12527763
- MBP (myelin basic protein): TRRUST; PMID 9765312
- PPP2R2D (protein phosphatase 2 regulatory subunit Bdelta): TRRUST; PMID 22539979
- GNRH1 (gonadotropin releasing hormone 1): TRRUST; PMID 15319450
